A human disease entry

Genes
  HADHA (hydroxyacyl-CoA dehydrogenase trifunctional multienzyme complex subunit alpha)

Pathways
  Fatty acid degradation (hsa00071)

Networks
  beta-Oxidation in mitochondria (nt06020)

The disease described above: LCHAD deficiency
KEGG disease H00489
Also called: Long-chain 3-hydroxyacyl CoA dehydrogenase deficiency
Category: Inherited metabolic disorder

Long-chain 3-hydroxyacyl-CoA dehydrogenase (LCHAD) deficiency is an autosomal recessive disorder affecting mitochondrial fatty acid oxidation due to mutations in the HADHA gene. It is characterized by hypo-ketotic hypoglycemia, vomiting, lethargy, hypotonia, and hepatomegaly. In addition, patients may present with cardiomyopathy, peripheral neuropathy, retinopathy, seizures, coma, and sudden infant death (SIDS). Acute fatty liver of pregnancy and the HELLP syndrome (hemolysis, elevated liver-enzyme levels, and a low platelet count) are serious hepatic disorders that may occur during pregnancy in women whose fetuses are later found to have a LCHAD deficiency.

Parent group
  Mitochondrial trifunctional protein deficiency
  Disorders of mitochondrial fatty-acid oxidation
  Secondary hyperammonemia
  Mitochondrial disease

Classification
  Human diseases in ICD-11 classification > 05 Endocrine, nutritional or metabolic diseases > Metabolic disorders > Inborn errors of metabolism > 5C52  Inborn errors of lipid metabolism
  Pathway-based classification of diseases > Lipid/glycolipid metabolism > nt06020  beta-Oxidation in mitochondria

Cross-references
  ICD-11: 5C52.01
  ICD-10: E71.3
  MeSH: C566945
  OMIM: 609016

References
  Baskin B et al. Paternal isodisomy of chromosome 2 as a cause of long chain 3-hydroxyacyl-CoA dehydrogenase (LCHAD) deficiency. Am J Med Genet A 152A:1808-11 (2010) doi:10.1002/ajmg.a.33462
  Ibdah JA et al. A fetal fatty-acid oxidation disorder as a cause of liver disease in pregnant women. N Engl J Med 340:1723-31 (1999) doi:10.1056/NEJM199906033402204
